YNCP0020W (SGD:S000006611)
Organism: Saccharomyces cerevisiae S288C
Type: Gene Ontology causal activity model

Annotated activities:
- YNCP0020W acts in translational elongation [curator inference: PMID 9023104]
- YNCP0020W has triplet codon-amino acid adaptor activity [match to sequence model: PMID 9023104]
Other statements:
- YNCP0020W (located in cytosol) [curator inference: PMID 9023104]